A drug

Properties:
- Formula: C18H18N6O5S2. C3H8O2
- Exact mass: 538.1304
- Mol weight: 538.60

Efficacy:
- Antibacterial, Cell wall biosynthesis inhibitor

Targets:
- penicillin binding protein

Pathways of the targets:
- Peptidoglycan biosynthesis (ko00550)

Interactions:
- Drug interaction

Class:
- Antibacterial
- DG01710  beta-Lactam antibiotic
- DG01714  Cephalosporin skeleton group
- DG01488  Cephem
- DG01774  First-generation cephalosporin

This drug is Propylene glycolate cefatrizine (JP18).
KEGG drug D02711
Also called: Seapuron (TN)

Classification:
- Anatomical Therapeutic Chemical (ATC) classification > J ANTIINFECTIVES FOR SYSTEMIC USE > J01 ANTIBACTERIALS FOR SYSTEMIC USE > J01D OTHER BETA-LACTAM ANTIBACTERIALS > J01DB First-generation cephalosporins > J01DB07 Cefatrizine
- Drug groups > Antibacterial > DG01710  beta-Lactam antibiotic > DG01714  Cephalosporin skeleton group > DG01488  Cephem > DG00552  Cefatrizine
- Drug groups > Antibacterial > DG01774  First-generation cephalosporin > DG00552  Cefatrizine
- Antimicrobials > Antibacterials > Cell wall biosynthesis inhibitor, beta-lactam > First-generation cephalosporin
- Drugs listed in the Japanese Pharmacopoeia > Chemicals

Comment:
- ATC code: J01DB07
- Chemical structure group: DG00552

Cross-references:
- CAS: 64217-62-5
- PubChem: 17396878
- LigandBox: D02711
